Organism: Homo sapiens
Source: HPA subcellular, additional location

Members (6):
- CD83, EFCAB14, FAM229B, PPP1R1C, RIN2, XKR4

Category: Golgi apparatus;Nucleoli